MNXR130826: beta-glucosidase

Reaction: p-Nitrophenyl-beta-D-mannopyranoside + H2O = 4-nitrophenol + beta-D-mannose
Not balanced or not checked.
Compounds:
- p-Nitrophenyl-beta-D-mannopyranoside (MNXM168794; sabiorkM:27027)
- H2O (WATER; mnx:WATER), H2O, charge 0, SMILES [H]O[H]
- 4-nitrophenol (MNXM526; chebi:57917), C6H4NO3, charge -1, SMILES O=[N+]([O-])C1=CC=C([O-])C=C1
- beta-D-mannose (MNXM731842; chebi:28563), C6H12O6, charge 0, SMILES OC[C@H]1O[C@@H](O)[C@@H](O)[C@@H](O)[C@@H]1O
EC numbers: 3.2.1.21 (beta-glucosidase); 3.2.1.25 (beta-mannosidase)

The same reaction in each source database:
- SABIO-RK 11825: H2O + p-Nitrophenyl-beta-D-mannopyranoside = beta-D-Mannose + p-Nitrophenol
